gadBC
Escherichia coli K-12 MG1655, RegulonDB 14.5

Location: 1568954-1572045, reverse strand
Promoter sequences: the transcription start is the capital letter

Genes in order:
1. gadB (b1493): glutamate decarboxylase B
2. gadC (b1492): L-glutamate:4-aminobutyrate antiporter

Transcription units:
- gadC; activated by ppGpp; ends at a mapped terminator. Weak evidence, PMID 23274360.
- gadB, gadC, from promoter gadBp2 (sigma38), start -27 from gadB, sequence tatttaaacacgagtcctttgcacttgcttactttatcgataaatcctacttttttaatgCgatccaatcattttaaggag; activated by GadX, GadW, AdiY, RcsB-phosphorylated, GadE, ppGpp; repressed by FliZ, GadW, Fis, CRP-cyclic-AMP; ends at a mapped terminator. Strong evidence, PMID 12867478, 17919280, 10383761, 11238978, 15795232, 20470880, 31186337, 17185552, 32385082, 21571995, 12657059, 19767843, 8455549.
- gadB, gadC, from promoter gadBp (sigma70), start -27 from gadB, sequence tatttaaacacgagtcctttgcacttgcttactttatcgataaatcctacttttttaatgCgatccaatcattttaaggag; activated by RcsB-phosphorylated, AdiY, GadX, GadW, GadE, ppGpp; repressed by GadW, FliZ, CRP-cyclic-AMP, Fis, CsrA; ends at a mapped terminator. Strong evidence, PMID 12867478, 17919280, 10383761, 11238978, 38319100, 15795232, 20470880, 31186337, 17185552, 32385082, 21571995, 12657059, 19767843, 8455549.
